Organisms with evidence: Arabidopsis thaliana, Pisum sativum, Vigna radiata
Source: PlantCyc 17.0

Reactions in order:
1. aldehydo-D-galacturonate <=> D-galactopyranuronate (spontaneous)
2. D-galactopyranuronate + ATP => H+ + α-D-galacturonate 1-phosphate + ADP (EC 2.7.1.44)
   enzyme: galacturonic acid-1-phosphate kinase [Arabidopsis thaliana], encoded by AT3G10700; evidence: PMID 19509290. Note: D-Galacturonic acid (D-GalA) is a major constituent of a number of plant polysaccharides including pectins and arabinogalactan proteins [PMID 8727785, 19616198]. Before being incorporated into these polysaccharides, D-GalA must first be activated to UDP-GalA. Galacturonic acid-1-phosphate kinase (GalAK) is capable of catalyzing the first step in this activation process via the galacturonic acid (GalA) salvage route. It catalyzes the formation of α-D-galacturonate 1-phosphate from D-galacturonate. In plant cells, D-galacturonate may be derived from the breakdown of pectic polysaccharides [PMID 10982438, 9625687]. The enzyme is active between pH 3.3 to 9.5 and between temperatures ranging from 4 ° C to 42 °. It appears to be quite specific because no other monosaccharides tested served as a substrate for the enzyme nor did it utilize any nucleotide triphosphates other than ATP as phosophate donors. Introducing a Y250F amino acid substitution enabled the enzyme to phosphorylate D-glucuronate.
   enzyme: D-galacturonokinase [Vigna radiata], gene not recorded; evidence: PMID 14479161. Note: Extracts from Phaseolus aureus germinating seeds were shown to catalyse the conversion of D-galacturonate into D-galacturonate 1-phosphate in the presence of ATP (extract from 4-day-old etiolated seedlings was inactive). The D-galacturonokinase activity was shown to be specific for ATP, since substitution using UTP, GTP or CTP only resulted in negligible phosphorylation. The reaction also required addition of Mg2+ which could be substituted by Mn2+ or Co2+, but not Zn2+ or Ni2+.
3. H+ + α-D-galacturonate 1-phosphate + UTP <=> UDP-α-D-galacturonate + pyrophosphate
   enzyme: UDP-galacturonate pyrophosphorylase [Arabidopsis thaliana], encoded by AT5G52560; evidence: PMID 16757173, 19509290. Note: USP is a UDP-sugar pyrophosphorylase with a broad substrate specificity [PMID 16757173, 17341835]. Therefore it is likely to participate in several related nucleotide sugar salvage pathways. It may also contribute to the de novo biosynthesis of UDP-GlcA via the UDP-α-D-glucuronate biosynthesis (from myo-inositol) pathway. In one study, it was shown to have a preference for α-D-glucuronate 1-phosphate in the forward direction and UDP-α-D-glucuronate in the reverse direction in vitro. The enzyme also had a strict preference for UTP as a nucleotide donor and required Mn2+ or Mg2+ but did not function with Ca2+. There is some disagreement about whether the enzyme acts on β-L-arabinose 1-phosphate and α-D-xylose 1-phosphate at physiologically relevant levels [PMID 16757173, 17341835]. There was also no direct characterization of the ability of USP to act on α-D-galacturonate 1-phosphate (GalA-1-P), however, if purified recombinant USP is added to a reaction mixture containing the products of GalAK, including GalA-1-P, then UDP-α-D-galacturonate is formed. Expression analysis indicates that USP transcripts are present in Arabidopsis seedlings, rosettes, and inflorescences and UDP-glucuronate pyrophosphorylase activity can also be detected in these organs and tissues although it cannot be conclusively attributed to USP.
   enzyme: UDP-D-galacturonate pyrophosphorylase [Vigna radiata], gene not recorded; evidence: PMID 13618023. Note: Extracts from Phaseolus aureus seedlings were shown to catalyse the conversion of D-galacturonate 1-phosphate into UDP-α-D-galacturonate in the presence of UTP. The enzyme has not been characterised in any further details.

Genes (2): AT3G10700, AT5G52560

This is the pathway UDP-α-D-galacturonate biosynthesis II (from D-galacturonate)

Identifier: PWY-4
Pathway class: UDP-sugar Biosynthesis
Expected taxonomic range: Viridiplantae; Bacteria
References: PMID 14479162, 13752745, 14479161, 15563616

Summary:
General Information: Galacturonate (GalA) is a major sugar residue of plant pectic polysaccharides and a minor component of some plant arabinogalactan proteins (Darvill et al., 1980; Yates et al., 1996). GalA is also found in various cell-surface polysaccharides of different Gram negative bacteria (for review see [PMID 15563616]). The existence of GalA is not restricted to Gram-negative bacteria being present in the capsular polysaccharide of the Gram-positive human pathogen type-I Streptococcus pneumoniae, as well as in certain polysaccharides of the Cyanobacterium spp.. The synthesis of GalA-containing polymers requires UDP-α-D-galacturonate (UDP-GalA). The formation of UDP-D-GalA occurs via two routes: a) a salvage pathway leading to the formation of UDP-D-GalA from free galacturonate (this pathway), and b) a de novo synthesis route involving the epimerisation of UDP-D-glucuronate by a UDP-D-glucuronate 4-epimerase (UDP-α-D-galacturonate biosynthesis I (from UDP-D-glucuronate)). In plants, the primary role of the sugar salvage pathways is presumed to be in the recycling of sugars derived from the turnover of macromolecules such as polysaccharides, galactolipids and proteoglycans, which have sugar components. Key Notes on the Enzymes: The galacturonokinase and UDP-D-galacturonate pyrophosphorylase activities characterizing this pathway have been found in plants from extracts of Phaseolus aureus; unfortunately, further enzymatic characterization is not available at this time.
